ModelSEED biochemistry: EC 3.1.2 (part 1 of 2)

181 reactions.

rxn03871 | R05592 | H2O + 2-Oxocyclohexane-1-carbonyl-CoA <=> H+ + Pimeloyl-CoA | EC 3.1.2.-; KEGG R05592; MetaCyc R268-RXN
rxn03872 | R05593 | H2O + 6-Oxo-2-hydroxycyclohexane-1-carboxyl-CoA <=> H+ + 3-Hydroxypimelyl-CoA | EC 3.1.2.-, 3.7.1.21; KEGG R05593; MetaCyc RXN-15013; Rhea 40067, 40068, 40069, 40070; also called 2-hydroxy-6-oxocyclohexane-1-carbonyl-CoA hydrolase (decyclizing)
rxn04278 | 3-Isopropylbut-3-enoyl-CoA thioesterase | H2O + 3-Isopropylbut-3-enoyl-CoA => CoA + H+ + 3-Isopropylbut-3-enoic acid | EC 3.1.2.-; dG'0 -7.0 +/- 0.4 kcal/mol (eQuilibrator); KEGG R06415
rxn08433 | R08158 | H2O + Decanoyl-ACP <=> H+ + Decanoate + ACP | EC 3.1.2.-, 3.1.2.14; KEGG R08158; BiGG FA100ACPHi, FAS1_4_f; Rhea 30115, 30116, 30117, 30118; also called decanoyl-[acyl-carrier protein] hydrolase; fatty-acyl-ACP hydrolase; fatty-acyl-ACP hydrolase (n-C10:0)
rxn08438 | R08157 | H2O + Octanoyl-ACP <=> H+ + octanoate + ACP | EC 3.1.2.-, 3.1.2.14; KEGG R08157; BiGG FA80ACPHi; Rhea 30131, 30132, 30133, 30134; also called fatty-acyl-ACP hydrolase; fatty-acyl-ACP hydrolase (n-C8:0); octanoyl-[acyl-carrier protein] hydrolase
rxn11699 | R08162 | H2O + hexadecenoyl-[acyl-carrier protein] <=> H+ + Palmitoleic acid + ACP | EC 3.1.2.-, 3.1.2.14; KEGG R08162; also called hexadecenoyl-[acyl-carrier protein] hydrolase; not balanced as written (MI:C:11/H:21/N:2/O:7/P:1|CI:-2)
rxn11711 | Oleoyl-CoA hydrolase | H2O + Oleoyl-CoA => CoA + H+ + Oleate | EC 3.1.2.-, 3.1.2.2; dG'0 -6.7 +/- 1.5 kcal/mol (dGPredictor); KEGG R08176; Rhea 40139, 40140, 40141, 40142
rxn11712 | Linoleoyl-CoA hydrolase | H2O + Linoleoyl-CoA => CoA + H+ + Linoleate | EC 3.1.2.-, 3.1.2.2; dG'0 -6.7 +/- 1.5 kcal/mol (dGPredictor); KEGG R08177; MetaCyc LINOLEOYL-RXN; Rhea 40143, 40144, 40145, 40146
rxn11719 | R08184 | H2O + Behenoyl-CoA => CoA + H+ + Docosanoate | EC 3.1.2.-; dG'0 -6.7 +/- 1.5 kcal/mol (dGPredictor); KEGG R08184; Rhea 40783, 40784, 40785, 40786
rxn11720 | R08185 | H2O + Lignoceroyl-CoA => CoA + H+ + tetracosanoate | EC 3.1.2.-; dG'0 -6.7 +/- 1.5 kcal/mol (dGPredictor); KEGG R08185; Rhea 40787, 40788, 40789, 40790
rxn11721 | R08186 | H2O + Icosenoyl-CoA => CoA + H+ + Icosenoic acid | EC 3.1.2.-; dG'0 -6.7 +/- 1.5 kcal/mol (dGPredictor); KEGG R08186
rxn11722 | R08187 | H2O + Docosenoyl-CoA => CoA + H+ + Erucic acid | EC 3.1.2.-; dG'0 -6.7 +/- 1.5 kcal/mol (dGPredictor); KEGG R08187
rxn11723 | R08188 | H2O + Nervonoyl-CoA => CoA + H+ + Nervonic acid | EC 3.1.2.-; dG'0 -6.7 +/- 1.5 kcal/mol (dGPredictor); KEGG R08188
rxn11724 | R08189 | H2O + (7Z,10Z,13Z,16Z,19Z)-Docosapentaenoyl-CoA => CoA + H+ + Docosapentaenoic acid | EC 3.1.2.-; dG'0 -6.7 +/- 1.5 kcal/mol (dGPredictor); KEGG R08189; MetaCyc RXN-13446
rxn11725 | R08190 | H2O + (11Z,14Z)-Icosadienoyl-CoA => CoA + H+ + Icosadienoic acid | EC 3.1.2.-; dG'0 -6.7 +/- 1.5 kcal/mol (dGPredictor); KEGG R08190
rxn11726 | R08191 | H2O + (7Z,10Z,13Z,16Z)-Docosatetraenoyl-CoA => CoA + H+ + Adrenic acid | EC 3.1.2.-; dG'0 -6.7 +/- 1.5 kcal/mol (dGPredictor); KEGG R08191
rxn11727 | R08192 | H2O + (11Z,14Z,17Z)-Icosatrienoyl-CoA => CoA + H+ + ETA | EC 3.1.2.-; dG'0 -6.7 +/- 1.5 kcal/mol (dGPredictor); KEGG R08192
rxn11801 | R08273 | H2O + (13Z,16Z)-Docosadi-13,16-enoyl-CoA => CoA + H+ + 13,16-Docosadienoic acid | EC 3.1.2.-; dG'0 -6.7 +/- 1.5 kcal/mol (dGPredictor); KEGG R08273
rxn12329 | RXN-9666.c | H2O + cis-octadec-9-enoyl-coa => CoA + H+ + Oleate | EC 3.1.2.-, 3.1.2.2; dG'0 -6.7 +/- 1.5 kcal/mol (dGPredictor); MetaCyc RXN-9666; also called acyl-coa thiolase (c18:1(c9))
rxn16681 | R09840 | H2O + Phenylacetyl-CoA => CoA + H+ + Phenylacetic acid | EC 3.1.2.-; dG'0 -6.3 +/- 0.5 kcal/mol (eQuilibrator); KEGG R09840; MetaCyc RXN0-7104; Rhea 70427, 70428, 70429, 70430
rxn21016 | RXN-10662.c | H2O + 16:1-delta9-CoA => CoA + H+ + Palmitoleic acid | EC 3.1.2.-; dG'0 -6.7 +/- 1.5 kcal/mol (dGPredictor); MetaCyc RXN-10662; Rhea 40131, 40132, 40133, 40134
rxn22038 | RXN-11668.c | H2O + 3-Oxotetradecanoyl-CoA => CoA + H+ + 3-oxo-myristate | EC 3.1.2.-; dG'0 -9.5 +/- 1.6 kcal/mol (dGPredictor); MetaCyc RXN-11668
rxn23011 | methylthioacryloyl-CoA hydrolase (decarboxylating, acetaldehyde forming) | 2 H2O + methylthioacryloyl-CoA => CoA + CO2 + Acetaldehyde + MTTL | EC 3.1.2.-, 4.2.1.155; MetaCyc RXN-12573; Rhea 45144, 45145, 45146, 45147; also called MTA-CoA hydrolase
rxn23154 | 3-[(3aS,4S,5R,7aS)-5-hydroxy-7a-methyl-1-oxo-octahydro-1H-inden-4-yl]-3-oxopropanoyl-CoA hydrolase | H2O + 3-[(3aS,4S,5R,7aS)-5-hydroxy-7a-methyl-1-oxo-octahydro-1H-inden-4-yl]-3-oxopropanoyl-CoA => Acetyl-CoA + H+ + 3-[(3aS,4S,5R,7aS)-5-hydroxy-7a-methyl-1-oxo-octahydro-1H-indene-4-carboxylate | EC 3.1.2.-; dG'0 -14.4 +/- 0.5 kcal/mol (eQuilibrator); MetaCyc RXN-12751, RXN-21480
rxn23177 | 3-oxo-24-(isopropanoate)-cholest-4,24-dien-26-oyl-CoA hydrolase | H2O + 3-oxo-24-(isopropanoyl)-cholest-4,24-dien-26-oyl-CoA <=> Propionyl-CoA + 3,24-dioxo-cholest-4-en-26-oate | EC 3.1.2.-; MetaCyc RXN-12781
rxn23505 | RXN-13247.c | H2O + 3-KETOACYL-COA <=> CoA + H+ + 3-Oxo acid | EC 3.1.2.-; MetaCyc RXN-13247; not balanced as written (MI:C:-1/H:-2)
rxn23507 | hentriaconta-3,6,9,12,19,22,25,28-octaene-16-one-15-oyl-coA hydrolase | H2O + hentriaconta-3,6,9,12,19,22,25,28-octaene-16-one-15-oyl-CoA => CoA + H+ + hentriaconta-3,6,9,12,19,22,25,28-octaene-16-one-15-oate | EC 3.1.2.-; dG'0 -7.0 +/- 0.4 kcal/mol (eQuilibrator); MetaCyc RXN-13249
rxn23763 | RXN-2009.c | H2O + 2-hydroxybenzoyl-CoA => CoA + H+ + SALC | EC 3.1.2.-; dG'0 -7.0 +/- 0.4 kcal/mol (eQuilibrator); MetaCyc RXN-2009
rxn23803 | RXN-2621.c | CoA + caffeoylshikimate <=> Caffeoyl-CoA + Shikimate | EC 3.1.2.-; MetaCyc RXN-2621
rxn25753 | RXN-9666.m | H2O + cis-octadec-9-enoyl-coa => CoA + H+ + Oleate | EC 3.1.2.-, 3.1.2.2; dG'0 -6.7 +/- 1.5 kcal/mol (dGPredictor); MetaCyc RXN-9666; also called acyl-coa thiolase (c18:1(c9)); obsolete duplicate of rxn12329, rxn25754, rxn37800
rxn25754 | RXN-9666.x | H2O + cis-octadec-9-enoyl-coa => CoA + H+ + Oleate | EC 3.1.2.-, 3.1.2.2; dG'0 -6.7 +/- 1.5 kcal/mol (dGPredictor); MetaCyc RXN-9666; also called acyl-coa thiolase (c18:1(c9)); obsolete duplicate of rxn12329, rxn25753, rxn37800
rxn26329 | RXN0-5390.c | H2O + 3,5-tetradecadienoyl-CoA => CoA + H+ + 3,5-tetradecadienoate | EC 3.1.2.-; dG'0 -7.0 +/- 0.4 kcal/mol (eQuilibrator); MetaCyc RXN0-5390; Rhea 55044, 55045, 55046, 55047
rxn28502 | RXN-9813.c | H2O + IAA-CoA <=> CoA + 13 H+ + Indoleacetate | EC 3.1.2.-; not balanced as written (CI:8)
rxn32988 | Linoleoyl-CoA hydrolase | H2O + Linoleoyl-CoA => CoA + H+ + Linoleate | EC 3.1.2.-, 3.1.2.2; dG'0 -6.7 +/- 1.5 kcal/mol (dGPredictor); KEGG R08177; MetaCyc LINOLEOYL-RXN; Rhea 40143, 40144, 40145, 40146; obsolete duplicate of rxn11712, rxn37686
rxn33095 | RXN-2009 | H2O + 2-hydroxybenzoyl-CoA => CoA + H+ + SALC | EC 3.1.2.-; dG'0 -7.0 +/- 0.4 kcal/mol (eQuilibrator); MetaCyc RXN-2009; obsolete duplicate of rxn23763, rxn33096, rxn33109, rxn33110
rxn33096 | RXN-2009 | H2O + 2-hydroxybenzoyl-CoA => CoA + H+ + SALC | EC 3.1.2.-; dG'0 -7.0 +/- 0.4 kcal/mol (eQuilibrator); MetaCyc RXN-2009; obsolete duplicate of rxn23763, rxn33095, rxn33109, rxn33110
rxn33109 | RXN-2009 | H2O + 2-hydroxybenzoyl-CoA => CoA + H+ + SALC | EC 3.1.2.-; dG'0 -7.0 +/- 0.4 kcal/mol (eQuilibrator); MetaCyc RXN-2009; obsolete duplicate of rxn23763, rxn33095, rxn33096, rxn33110
rxn33110 | RXN-2009 | H2O + 2-hydroxybenzoyl-CoA => CoA + H+ + SALC | EC 3.1.2.-; dG'0 -7.0 +/- 0.4 kcal/mol (eQuilibrator); MetaCyc RXN-2009; obsolete duplicate of rxn23763, rxn33095, rxn33096, rxn33109
rxn33702 | Oleoyl-CoA hydrolase | H2O + Oleoyl-CoA => CoA + H+ + Oleate | EC 3.1.2.-, 3.1.2.2; dG'0 -6.7 +/- 1.5 kcal/mol (dGPredictor); KEGG R08176; Rhea 40139, 40140, 40141, 40142; obsolete duplicate of rxn11711
rxn34719 | fatty-acyl-ACP hydrolase (n-C10:0) | H2O + Decanoyl-ACP <=> H+ + Decanoate + ACP | EC 3.1.2.-, 3.1.2.14; KEGG R08158; BiGG FA100ACPHi, FAS1_4_f; Rhea 30115, 30116, 30117, 30118; also called decanoyl-[acyl-carrier protein] hydrolase; fatty-acyl-ACP hydrolase; obsolete duplicate of rxn08433
rxn34727 | fatty-acyl-ACP hydrolase (n-C8:0) | H2O + Octanoyl-ACP <=> H+ + octanoate + ACP | EC 3.1.2.-, 3.1.2.14; KEGG R08157; BiGG FA80ACPHi; Rhea 30131, 30132, 30133, 30134; also called fatty-acyl-ACP hydrolase; octanoyl-[acyl-carrier protein] hydrolase; obsolete duplicate of rxn08438
rxn37686 | LINOLEOYL-RXN.r | H2O + Linoleoyl-CoA => CoA + H+ + Linoleate | EC 3.1.2.-, 3.1.2.2; dG'0 -6.7 +/- 1.5 kcal/mol (dGPredictor); KEGG R08177; MetaCyc LINOLEOYL-RXN; Rhea 40143, 40144, 40145, 40146; also called Linoleoyl-CoA hydrolase; obsolete duplicate of rxn11712, rxn32988
rxn37800 | RXN-9666.r | H2O + cis-octadec-9-enoyl-coa => CoA + H+ + Oleate | EC 3.1.2.-, 3.1.2.2; dG'0 -6.7 +/- 1.5 kcal/mol (dGPredictor); MetaCyc RXN-9666; also called acyl-coa thiolase (c18:1(c9)); obsolete duplicate of rxn12329, rxn25753, rxn25754
rxn40518 | unnamed reaction | H2O + 3-Hydroxybenzoyl-CoA => CoA + H+ + 3-Hydroxybenzoate | EC 3.1.2.-; dG'0 -6.9 +/- 0.4 kcal/mol (eQuilibrator); MetaCyc RXN0-7046
rxn42232 | unnamed reaction | H2O + C34-carboxyphthiodiolenone-PpsAE <=> H+ + ACP + (4E,9R,11R)-9,11-dihydroxy-2,4-dimethyl-3-oxodotriacont-4-enoate | EC 3.1.2.M1; MetaCyc RXN-17265; not balanced as written (MI:C:-3/H:-4/N:-1/O:-1/R:-1|CI:-2)
rxn42715 | unnamed reaction | H2O + 4,8,12,16,20-pentamethylheptacosanoyl-CoA <=> CoA + 4,8,12,16,20-pentamethylheptacosan-1-ol | EC 3.1.2.M2; dG'0 7.5 +/- 0.7 kcal/mol (eQuilibrator); MetaCyc RXN-17207
rxn46012 | unnamed reaction | H2O + C27-Mycolipanoyl-MSL3 <=> H+ + ACP + 2,4,6-trimethyl-tetracosanoate | EC 3.1.2.M3; MetaCyc RXN-17255; not balanced as written (MI:C:-3/H:-4/N:-1/O:-1/R:-1|CI:-2)
rxn00170 | Acetyl-CoA hydrolase | H2O + Acetyl-CoA => CoA + Acetate + H+ | EC 3.1.2.1; dG'0 -7.1 +/- 0.1 kcal/mol (eQuilibrator); KEGG R00227; MetaCyc ACETYL-COA-HYDROLASE-RXN; BiGG ACH1, ACOAH, ACOAHim; Rhea 20289, 20290, 20291, 20292; also called acetyl coenzyme A acylase; acetyl coenzyme A deacylase; acetyl coenzyme A hydrolase; acetyl-CoA acylase
rxn30335 | acetyl-CoA hydrolase, mitochondrial (irreversible) | H2O + Acetyl-CoA => CoA + Acetate + H+ | EC 3.1.2.1; dG'0 -7.1 +/- 0.1 kcal/mol (eQuilibrator); KEGG R00227; MetaCyc ACETYL-COA-HYDROLASE-RXN; BiGG ACH1, ACOAH, ACOAHim; Rhea 20289, 20290, 20291, 20292; also called Acetyl-CoA hydrolase; acetyl coenzyme A acylase; acetyl coenzyme A deacylase; acetyl coenzyme A hydrolase; obsolete duplicate of rxn00170
rxn00943 | Palmitoyl-CoA hydrolase | H2O + Palmitoyl-CoA => CoA + H+ + Palmitate | EC 3.1.2.2, 3.1.2.22; dG'0 -6.7 +/- 1.5 kcal/mol (dGPredictor); KEGG R01274; MetaCyc PALMITOYL-COA-HYDROLASE-RXN; BiGG FACOAE160, PTE2x; Rhea 16645, 16646, 16647, 16648; also called acyl-CoA thioesterase; acyl-coa thiolase (c16:0); fatty acyl thioesterase I; fatty-acid-CoA thioesterase (hexadecanoate)
rxn08439 | decanoyl-CoA hydrolase | H2O + Decanoyl-CoA => CoA + H+ + Decanoate | EC 3.1.2.2; dG'0 -6.7 +/- 1.5 kcal/mol (dGPredictor); MetaCyc RXN-9628; BiGG FACOAE100, PTE10x; Rhea 40059, 40060, 40061, 40062; also called acyl-CoA thioesterase; acyl-coa thiolase (c10:0); fatty-acid-CoA thioesterase (decanoate)
rxn08440 | lauroyl-CoA hydrolase | H2O + Lauroyl-CoA => CoA + H+ + ddca | EC 3.1.2.2; dG'0 -6.7 +/- 1.5 kcal/mol (dGPredictor); MetaCyc RXN-9627; BiGG FACOAE120, PTE11x; Rhea 30135, 30136, 30137, 30138; also called acyl-CoA thioesterase; acyl-coa thiolase (c12:0); fatty-acid-CoA thioesterase (dodecanoate)
rxn08441 | myristoyl-CoA hydrolase | H2O + Myristoyl-CoA => CoA + H+ + Myristic acid | EC 3.1.2.2; dG'0 -6.7 +/- 1.5 kcal/mol (dGPredictor); MetaCyc RXN-9626; BiGG FACOAE140, PTE7x; Rhea 40119, 40120, 40121, 40122; also called acyl-CoA thioesterase; acyl-coa thiolase (c14:0); fatty-acid-CoA thioesterase (tetradecanoate)
rxn08444 | Stearoyl-CoA hydrolase | H2O + strcoa => CoA + H+ + ocdca | EC 3.1.2.2; dG'0 -6.7 +/- 1.5 kcal/mol (dGPredictor); KEGG R08174; MetaCyc RXN-9624; BiGG FACOAE180, PTE8x; Rhea 30139, 30140, 30141, 30142; also called acyl-CoA thioesterase; acyl-coa thiolase (c18:0); fatty-acid-CoA thioesterase (octadecanoate)
rxn11710 | Icosanoyl-CoA hydrolase | H2O + Icosanoyl-CoA => CoA + H+ + Arachidic acid | EC 3.1.2.2; dG'0 -6.7 +/- 1.5 kcal/mol (dGPredictor); KEGG R08175; MetaCyc RXN-9629; Rhea 40147, 40148, 40149, 40150; also called arachidoyl-CoA hydrolase
rxn11713 | R08178 | H2O + alpha-Linolenoyl-CoA => CoA + H+ + Linolenate | EC 3.1.2.2; dG'0 -6.7 +/- 1.5 kcal/mol (dGPredictor); KEGG R08178
rxn11714 | R08179 | H2O + (5Z,8Z,11Z,14Z,17Z)-Icosapentaenoyl-CoA => CoA + H+ + Eicosapentaenoic acid | EC 3.1.2.2; dG'0 -6.7 +/- 1.5 kcal/mol (dGPredictor); KEGG R08179; Rhea 67712, 67713, 67714, 67715
rxn11715 | R08180 | H2O + (4Z,7Z,10Z,13Z,16Z,19Z)-Docosahexaenoyl-CoA => CoA + H+ + Docosahexaenoic acid | EC 3.1.2.2; dG'0 -6.7 +/- 1.5 kcal/mol (dGPredictor); KEGG R08180; MetaCyc RXN-16063; Rhea 67700, 67701, 67702, 67703
rxn11716 | R08181 | H2O + gamma-Linolenoyl-CoA => CoA + H+ + Gamolenic acid | EC 3.1.2.2; dG'0 -6.7 +/- 1.5 kcal/mol (dGPredictor); KEGG R08181
rxn11717 | R08182 | H2O + 8,11,14-Icosatrienoyl-CoA => CoA + H+ + 8,11,14-Icosatrienoate | EC 3.1.2.2; dG'0 -6.7 +/- 1.5 kcal/mol (dGPredictor); KEGG R08182; MetaCyc RXN-13435
rxn11718 | R08183 | H2O + Arachidonyl-CoA => CoA + H+ + Arachidonate | EC 3.1.2.2; dG'0 -6.7 +/- 1.5 kcal/mol (dGPredictor); KEGG R08183; Rhea 40151, 40152, 40153, 40154
rxn16288 | long-chain fatty-acyl-CoA hydrolase | H2O + Long-chain acyl-CoA <=> CoA + 2 H+ + Higher fatty acid | EC 3.1.2.2; KEGG R09450; not balanced as written (MI:H:1/R:1|CI:2)
rxn17806 | arachidoyl-CoA hydrolase | H2O + Icosanoyl-CoA => CoA + H+ + Arachidic acid | EC 3.1.2.2; dG'0 -6.7 +/- 1.5 kcal/mol (dGPredictor); KEGG R08175; MetaCyc RXN-9629; Rhea 40147, 40148, 40149, 40150; also called Icosanoyl-CoA hydrolase; obsolete duplicate of rxn11710, rxn25713
rxn17807 | decanoyl-CoA hydrolase | H2O + Decanoyl-CoA => CoA + H+ + Decanoate | EC 3.1.2.2; dG'0 -6.7 +/- 1.5 kcal/mol (dGPredictor); MetaCyc RXN-9628; BiGG FACOAE100, PTE10x; Rhea 40059, 40060, 40061, 40062; also called acyl-CoA thioesterase; acyl-coa thiolase (c10:0); fatty-acid-CoA thioesterase (decanoate); obsolete duplicate of rxn08439, rxn25712
rxn17808 | myristoyl-CoA hydrolase | H2O + Myristoyl-CoA => CoA + H+ + Myristic acid | EC 3.1.2.2; dG'0 -6.7 +/- 1.5 kcal/mol (dGPredictor); MetaCyc RXN-9626; BiGG FACOAE140, PTE7x; Rhea 40119, 40120, 40121, 40122; also called acyl-CoA thioesterase; acyl-coa thiolase (c14:0); fatty-acid-CoA thioesterase (tetradecanoate); obsolete duplicate of rxn08441, rxn25710
rxn17809 | lauroyl-CoA hydrolase | H2O + Lauroyl-CoA => CoA + H+ + ddca | EC 3.1.2.2; dG'0 -6.7 +/- 1.5 kcal/mol (dGPredictor); MetaCyc RXN-9627; BiGG FACOAE120, PTE11x; Rhea 30135, 30136, 30137, 30138; also called acyl-CoA thioesterase; acyl-coa thiolase (c12:0); fatty-acid-CoA thioesterase (dodecanoate); obsolete duplicate of rxn08440, rxn25711
rxn17810 | palmitoyl-CoA deacylase | H2O + Palmitoyl-CoA => CoA + H+ + Palmitate | EC 3.1.2.2, 3.1.2.22; dG'0 -6.7 +/- 1.5 kcal/mol (dGPredictor); KEGG R01274; MetaCyc PALMITOYL-COA-HYDROLASE-RXN; BiGG FACOAE160, PTE2x; Rhea 16645, 16646, 16647, 16648; also called Palmitoyl-CoA hydrolase; acyl-CoA thioesterase; acyl-coa thiolase (c16:0); fatty acyl thioesterase I; obsolete duplicate of rxn00943, rxn20502, rxn20503
rxn17811 | Stearoyl-CoA hydrolase | H2O + strcoa => CoA + H+ + ocdca | EC 3.1.2.2; dG'0 -6.7 +/- 1.5 kcal/mol (dGPredictor); KEGG R08174; MetaCyc RXN-9624; BiGG FACOAE180, PTE8x; Rhea 30139, 30140, 30141, 30142; also called acyl-CoA thioesterase; acyl-coa thiolase (c18:0); fatty-acid-CoA thioesterase (octadecanoate); obsolete duplicate of rxn08444, rxn25709
rxn20502 | palmitoyl-CoA deacylase | H2O + Palmitoyl-CoA => CoA + H+ + Palmitate | EC 3.1.2.2, 3.1.2.22; dG'0 -6.7 +/- 1.5 kcal/mol (dGPredictor); KEGG R01274; MetaCyc PALMITOYL-COA-HYDROLASE-RXN; BiGG FACOAE160, PTE2x; Rhea 16645, 16646, 16647, 16648; also called Palmitoyl-CoA hydrolase; acyl-CoA thioesterase; acyl-coa thiolase (c16:0); fatty acyl thioesterase I; obsolete duplicate of rxn00943, rxn17810, rxn20503
rxn20503 | palmitoyl-CoA deacylase | H2O + Palmitoyl-CoA => CoA + H+ + Palmitate | EC 3.1.2.2, 3.1.2.22; dG'0 -6.7 +/- 1.5 kcal/mol (dGPredictor); KEGG R01274; MetaCyc PALMITOYL-COA-HYDROLASE-RXN; BiGG FACOAE160, PTE2x; Rhea 16645, 16646, 16647, 16648; also called Palmitoyl-CoA hydrolase; acyl-CoA thioesterase; acyl-coa thiolase (c16:0); fatty acyl thioesterase I; obsolete duplicate of rxn00943, rxn17810, rxn20502
rxn25709 | Stearoyl-CoA hydrolase | H2O + strcoa => CoA + H+ + ocdca | EC 3.1.2.2; dG'0 -6.7 +/- 1.5 kcal/mol (dGPredictor); KEGG R08174; MetaCyc RXN-9624; BiGG FACOAE180, PTE8x; Rhea 30139, 30140, 30141, 30142; also called acyl-CoA thioesterase; acyl-coa thiolase (c18:0); fatty-acid-CoA thioesterase (octadecanoate); obsolete duplicate of rxn08444, rxn17811
rxn25710 | myristoyl-CoA hydrolase | H2O + Myristoyl-CoA => CoA + H+ + Myristic acid | EC 3.1.2.2; dG'0 -6.7 +/- 1.5 kcal/mol (dGPredictor); MetaCyc RXN-9626; BiGG FACOAE140, PTE7x; Rhea 40119, 40120, 40121, 40122; also called acyl-CoA thioesterase; acyl-coa thiolase (c14:0); fatty-acid-CoA thioesterase (tetradecanoate); obsolete duplicate of rxn08441, rxn17808
rxn25711 | lauroyl-CoA hydrolase | H2O + Lauroyl-CoA => CoA + H+ + ddca | EC 3.1.2.2; dG'0 -6.7 +/- 1.5 kcal/mol (dGPredictor); MetaCyc RXN-9627; BiGG FACOAE120, PTE11x; Rhea 30135, 30136, 30137, 30138; also called acyl-CoA thioesterase; acyl-coa thiolase (c12:0); fatty-acid-CoA thioesterase (dodecanoate); obsolete duplicate of rxn08440, rxn17809
rxn25712 | decanoyl-CoA hydrolase | H2O + Decanoyl-CoA => CoA + H+ + Decanoate | EC 3.1.2.2; dG'0 -6.7 +/- 1.5 kcal/mol (dGPredictor); MetaCyc RXN-9628; BiGG FACOAE100, PTE10x; Rhea 40059, 40060, 40061, 40062; also called acyl-CoA thioesterase; acyl-coa thiolase (c10:0); fatty-acid-CoA thioesterase (decanoate); obsolete duplicate of rxn08439, rxn17807
rxn25713 | arachidoyl-CoA hydrolase | H2O + Icosanoyl-CoA => CoA + H+ + Arachidic acid | EC 3.1.2.2; dG'0 -6.7 +/- 1.5 kcal/mol (dGPredictor); KEGG R08175; MetaCyc RXN-9629; Rhea 40147, 40148, 40149, 40150; also called Icosanoyl-CoA hydrolase; obsolete duplicate of rxn11710, rxn17806
rxn27290 | THIOESTER-RXN.c | H2O + Saturated-Fatty-Acyl-CoA <=> CoA + H+ + CPD66-39 | EC 3.1.2.2; MetaCyc THIOESTER-RXN
rxn27291 | THIOESTER-RXN.p | H2O + Saturated-Fatty-Acyl-CoA <=> CoA + H+ + CPD66-39 | EC 3.1.2.2; MetaCyc THIOESTER-RXN; obsolete duplicate of rxn27290, rxn27305
rxn27305 | THIOESTER-RXN.x | H2O + Saturated-Fatty-Acyl-CoA <=> CoA + H+ + CPD66-39 | EC 3.1.2.2; MetaCyc THIOESTER-RXN; obsolete duplicate of rxn27290, rxn27291
rxn28222 | RXN-13435.c | H2O + dihomo gamma-linolenoyl-CoA <=> CoA + H+ + 8,11,14-Icosatrienoate | EC 3.1.2.2; not balanced as written (CI:-4)
rxn33728 | - | H2O + Arachidonyl-CoA => CoA + H+ + Arachidonate | EC 3.1.2.2; dG'0 -6.7 +/- 1.5 kcal/mol (dGPredictor); KEGG R08183; Rhea 40151, 40152, 40153, 40154; obsolete duplicate of rxn11718
rxn37727 | eicosapentaenoyl-CoA hydrolase | H2O + eicosapentaenoyl CoA => CoA + H+ + Eicosapentaenoic acid | EC 3.1.2.2; dG'0 -6.7 +/- 1.5 kcal/mol (dGPredictor); MetaCyc RXN-13430
rxn00287 | Succinyl-CoA hydrolase | H2O + Succinyl-CoA => CoA + Succinate + H+ | EC 3.1.2.3; dG'0 -6.7 +/- 1.5 kcal/mol (dGPredictor); KEGG R00407; MetaCyc SUCCINYL-COA-HYDROLASE-RXN; Rhea 11516, 11517, 11518, 11519; also called succinyl coenzyme A deacylase; succinyl coenzyme A hydrolase; succinyl-CoA acylase
rxn27252 | succinyl-CoA acylase | H2O + Succinyl-CoA => CoA + Succinate + H+ | EC 3.1.2.3; dG'0 -6.7 +/- 1.5 kcal/mol (dGPredictor); KEGG R00407; MetaCyc SUCCINYL-COA-HYDROLASE-RXN; Rhea 11516, 11517, 11518, 11519; also called Succinyl-CoA hydrolase; succinyl coenzyme A deacylase; succinyl coenzyme A hydrolase; succinyl-CoA hydrolase; obsolete duplicate of rxn00287, rxn32107, rxn32154
rxn32107 | Succinyl-CoA hydrolase | H2O + Succinyl-CoA => CoA + Succinate + H+ | EC 3.1.2.3; dG'0 -6.7 +/- 1.5 kcal/mol (dGPredictor); KEGG R00407; MetaCyc SUCCINYL-COA-HYDROLASE-RXN; Rhea 11516, 11517, 11518, 11519; also called succinyl coenzyme A deacylase; succinyl coenzyme A hydrolase; succinyl-CoA acylase; obsolete duplicate of rxn00287, rxn27252, rxn32154
rxn32154 | Succinyl-CoA hydrolase | H2O + Succinyl-CoA => CoA + Succinate + H+ | EC 3.1.2.3; dG'0 -6.7 +/- 1.5 kcal/mol (dGPredictor); KEGG R00407; MetaCyc SUCCINYL-COA-HYDROLASE-RXN; Rhea 11516, 11517, 11518, 11519; also called succinyl coenzyme A deacylase; succinyl coenzyme A hydrolase; succinyl-CoA acylase; obsolete duplicate of rxn00287, rxn27252, rxn32107
rxn02260 | R03157 | ADP + Phosphate + 3-Hydroxypropanoyl-CoA <=> ATP + CoA + Hydracrylic acid | EC 3.1.2.4, 6.2.1.-; KEGG R03157; Rhea 67136, 67137, 67138, 67139
rxn02261 | R03158 | H2O + 3-Hydroxypropanoyl-CoA => CoA + H+ + Hydracrylic acid | EC 3.1.2.4; KEGG R03158; MetaCyc RXN-6384
rxn02406 | 3-Hydroxy-2-methylpropanoyl-CoA hydrolase | H2O + 3-Hydroxyisobutyryl-CoA => CoA + H+ + 3-Hydroxyisobutyrate | EC 3.1.2.4; dG'0 -6.7 +/- 0.4 kcal/mol (eQuilibrator); KEGG R03352; MetaCyc RXN-13721; BiGG 3HIBUTCOAH; Rhea 20888, 20889, 20890, 20891; also called 3_Hydroxyisobutyryl_CoA_hydrolase
rxn03433 | (S)-3-Hydroxyisobutyryl-CoA hydrolase | H2O + (S)-3-Hydroxyisobutyryl-CoA => CoA + H+ + 3-Hydroxyisobutyrate | EC 3.1.2.4; dG'0 -6.7 +/- 0.4 kcal/mol (eQuilibrator); KEGG R05064; BiGG 3HBCOAHL, HIBHr
rxn15401 | 3-Hydroxy-2-methylpropanoyl-CoA hydrolase | H2O + 3-Hydroxyisobutyryl-CoA => CoA + H+ + (S)-3-Hydroxyisobutyrate | EC 3.1.2.4; dG'0 -7.0 +/- 0.4 kcal/mol (eQuilibrator); KEGG R03352; also called 3-hydroxyisobutyryl-coa hydrolase
rxn17759 | 3-hydroxyisobutyryl-CoA hydrolase | H2O + (S)-3-Hydroxy-2-methylpropionyl-CoA => CoA + H+ + (S)-3-Hydroxyisobutyric acid | EC 3.1.2.4; dG'0 -7.0 +/- 0.4 kcal/mol (eQuilibrator); MetaCyc 3-HYDROXYISOBUTYRYL-COA-HYDROLASE-RXN; Rhea 31251, 31252, 31253, 31254; also called 3-hydroxy-2-methylpropanoyl-CoA hydrolase; 3-hydroxy-isobutyryl CoA hydrolase; HIB CoA deacylase
rxn27540 | 3-hydroxyisobutyryl-CoA hydrolase | H2O + (S)-3-Hydroxy-2-methylpropionyl-CoA => CoA + H+ + (S)-3-Hydroxyisobutyric acid | EC 3.1.2.4; dG'0 -7.0 +/- 0.4 kcal/mol (eQuilibrator); MetaCyc 3-HYDROXYISOBUTYRYL-COA-HYDROLASE-RXN; Rhea 31251, 31252, 31253, 31254; also called 3-hydroxy-2-methylpropanoyl-CoA hydrolase; 3-hydroxy-isobutyryl CoA hydrolase; HIB CoA deacylase; obsolete duplicate of rxn17759, rxn27541
rxn27541 | 3-hydroxyisobutyryl-CoA hydrolase | H2O + (S)-3-Hydroxy-2-methylpropionyl-CoA => CoA + H+ + (S)-3-Hydroxyisobutyric acid | EC 3.1.2.4; dG'0 -7.0 +/- 0.4 kcal/mol (eQuilibrator); MetaCyc 3-HYDROXYISOBUTYRYL-COA-HYDROLASE-RXN; Rhea 31251, 31252, 31253, 31254; also called 3-hydroxy-2-methylpropanoyl-CoA hydrolase; 3-hydroxy-isobutyryl CoA hydrolase; HIB CoA deacylase; obsolete duplicate of rxn17759, rxn27540